Citrulline (cpd00274) in ModelSEED biochemistry

formula C6H13N3O3, charge 0, mass 175.0; SMILES NC(=O)NCCC[C@H]([NH3+])C(=O)[O-]; InChIKey RHGKLRLOHDJJDR-BYPYZUCNSA-N

Synonyms: (2S)-2-azaniumyl-5-(carbamoylamino)pentanoate; 2-Amino-5-ureidovaleric acid; L-Citrulline; L-citrulline; N5-(Aminocarbonyl)-L-ornithine; Ngamma-carbamylornithine; alpha-amino-gamma-ureidovaleric acid; gamma-ureidonorvaline

KEGG C00327; MetaCyc L-CITRULLINE; ChEBI 57743; BiGG citr__L

Formed in:
- NADPH + O2 + 2 N-(omega)-Hydroxyarginine => NADP + 5 H+ + 2 Citrulline + 2 NO (rxn00082, EC 1.14.13.39)
- H2O + L-Arginine => NH3 + Citrulline (rxn00395, EC 3.5.3.6)
- NADPH + 3 O2 + 2 L-Arginine => 2 H2O + NADP + H+ + 2 Citrulline + 2 NO (rxn00399, EC 1.14.13.39)
- Ornithine + Carbamoylphosphate <=> Phosphate + H+ + Citrulline (rxn01019, EC 2.1.3.3)
- H2O + NG,NG-Dimethyl-L-arginine => Citrulline + (CH3)2NH (rxn01819, EC 3.5.3.18)
- H+ [outside] + Citrulline [outside] <=> H+ [inside] + Citrulline [inside] (rxn05674)
- NADPH + O2 + L-Arginine => NADP + 3 H+ + Citrulline + NO (rxn05859, EC 1.14.13.39)
- 3 NADPH + 4 O2 + 2 L-Arginine + H+ => 4 H2O + 3 NADP + 2 Citrulline + 2 NO (rxn14058, EC 1.14.13.39)
- NADPH + 2 O2 + 2 N-(omega)-Hydroxyarginine => 2 H2O + NADP + H+ + 2 Citrulline + 2 NO (rxn14091, EC 1.14.13.165, 1.14.13.39)
- H2O + N-Acetyl-L-citrulline <=> Acetate + Citrulline (rxn15972, EC 3.5.1.16)
- Citrulline [inside] <=> Citrulline [outside] (rxn29082)
- Carbamoylphosphate + Ornithine <=> Phosphate + H+ + Citrulline (rxn30043, EC 2.1.3.3)
- H2O + 2 ATP + H2CO3 + Glutamine + Ornithine <=> 2 ADP + 2 Phosphate + L-Glutamate + 3 H+ + Citrulline (rxn33987, EC 2.1.3.3, 6.3.5.5)
- NADPH + 2 O2 + 2 L-hydroxyarginine => 2 H2O + NADP + H+ + 2 Citrulline + 2 NO (rxn37734)
- 3 NADH + 4 O2 + 2 L-Arginine + H+ => 4 H2O + 3 NAD + 2 Citrulline + 2 NO (rxn40007)
- NADH + 2 O2 + 2 N-(omega)-Hydroxyarginine => 2 H2O + NAD + H+ + 2 Citrulline + 2 NO (rxn40009)
- 4 O2 + 2 L-Arginine + 4 H+ + 3 Reduced-flavodoxins <=> 4 H2O + 2 Citrulline + 2 NO + 3 Oxidized-flavodoxins (rxn40643, EC 1.14.14.47)
- 2 O2 + 2 L-hydroxyarginine + Reduced-flavodoxins <=> 2 H2O + 2 Citrulline + 2 NO + Oxidized-flavodoxins (rxn42900)
- H2O + Ngamma-Monomethyl-L-arginine => Methanamine + Citrulline (rxn49669)
- NADH + 2 O2 + 2 L-hydroxyarginine => 2 H2O + NAD + H+ + 2 Citrulline + 2 NO (rxn50252)
- 4 O2 + 2 L-Arginine + 3 Reduced flavodoxin <=> 4 H2O + 5 H+ + 2 Citrulline + 2 NO + 3 Oxidized flavodoxin (rxn53300)
- 2 O2 + Reduced flavodoxin + 2 L-hydroxyarginine <=> 2 H2O + 3 H+ + 2 Citrulline + 2 NO + Oxidized flavodoxin (rxn53302)
- O2 + L-hydroxyarginine + L-cysteinyl-[NO transferase protein] <=> H2O + H+ + Citrulline + S-nitroso-L-cysteinyl-[NO transferase protein] (rxn56248)
- NADPH + 2 O2 + L-Arginine + L-cysteinyl-[NO transferase protein] <=> 2 H2O + NADP + Citrulline + S-nitroso-L-cysteinyl-[NO transferase protein] (rxn56250)
- Ornithine [outside] + H+ [inside] + Citrulline [inside] <=> Ornithine [inside] + H+ [outside] + Citrulline [outside] (rxn56995)
Consumed in:
- H2O + 2 H+ + Citrulline => CO2 + NH3 + Ornithine (rxn00465, EC 3.5.1.20)
- ATP + L-Aspartate + Citrulline <=> PPi + AMP + H+ + L-Argininosuccinate (rxn01434, EC 6.3.4.5)
- ATP + L-Aspartate + Citrulline <=> PPi + AMP + H+ + N(omega)-(L-Arginino)succinate (rxn29991, EC 6.3.4.5)
- Citrulline => CO2 + NH3 + Ornithine (rxn30630)
- ATP + Citrulline + Aspartate <=> PPi + AMP + Arginosuccinate (rxn33988, EC 6.3.4.5)
- H2O + Citrulline => Ornithine + Carbamate (rxn59508)